Lpp (MGI:MGI:2441849)
GO-CAM causal activity model. Organism: Mus musculus.

Annotated activities:
- Lpp has protein binding; input Lasp1 [physical interaction: PMID 15465019]